EC 2.8.2.18: cortisol sulfotransferase

Other names: glucocorticosteroid sulfotransferase
Class: Transferases (EC 2.-.-.-) > Transferring sulfur-containing groups (EC 2.8.-.-) > Sulfotransferases (EC 2.8.2.-)
Reaction catalysed:
- cortisol + 3'-phosphoadenylyl sulfate = cortisol 21-sulfate + adenosine 3',5'-bisphosphate + H(+)
Rhea reactions: cortisol + 3'-phosphoadenylyl sulfate = cortisol 21-sulfate + adenosine 3',5'-bisphosphate + H(+) (RHEA:11884)
